Pathway figure: Lipids and Prostate Cancer
Paper: Lipids and Prostate Cancer. Janel Suburu, et al. Prostaglandins Other Lipid Mediat. ;98(0):1-10. PMC3348998, Figure 1
Candidate Homo sapiens genes, from OCR of the figure and alias matching: HK2, HMGCR, ACACA, FASN, ACLY, ME1, SCD, ACO1, IDH1, IDH2

Caption: Glucose entering the cell is immediately phosphorylated by Hexokinase 2 (HK2), producing glucose-6-phosphate (G6P). G6P can enter both glycolysis and the pentose phosphate pathway (PPP). Expression of pyruvate kinase M2 (PKM2) promotes the ATP-free conversion of phosphoenolpyruvate (PEP) to pyruvate by a currently unknown enzyme, which may prevent ATP-mediated inhibition of glycolysis. Citrate is exported from the mitochondrial TCA cycle to fuel the fatty acid synthesis pathway by conversion to acetyl-CoA by ATP citrate lyase (ACLY). Acetyl-CoA carboxylase 1 (ACACA) initiates the first committed step to fatty acid synthesis to produce malonyl-CoA. Seven malonyl-CoA molecules are added to acetyl-CoA by fatty acid synthase (FASN) to produce palmitic acid (16:0). Palmitic acid can be further elongated to stearic acid (18:0) and desaturated by stearoyl-CoA desaturase (SCD) to produce oleic acid (18:1). Citrate may also be recycled to produce NADPH for fatty acid synthesis by malic enzyme (ME1), which produces pyruvate, or by cytosolic aconitase (ACO1) followed by cytosolic isocitrate dehydrogenase (IDH1) to produce α-ketoglutarate. Glutamine can be converted to α-ketoglutarate upon entering the cell, to replenish TCA cycle intermediates or fuel fatty acid synthesis. The reduced form of nicotinamide adenine dinucleotide phosphate (NADPH), a critical reductant for fatty acid synthase (FASN), is produced from the activity of the PPP, ME1, and IDH.
